serinocyclin A, serinocyclin B biosynthetic gene cluster from Metarhizium robertsii (MIBiG BGC0001240)

Organism: Metarhizium robertsii (NCBI taxon 568076)
Biosynthetic class: NRPS, Type I
Locus: JELW01000052.1, positions 89511-118026
Annotation: completeness unknown, quality questionable.

Compounds
- serinocyclin A: C27H44N8O12, 672.3079 Da; SMILES NCC[C@H](O)C[C@H]1NC(=O)[C@H](CO)NC(=O)[C@@H]2C[C@@H](O)CN2C(=O)C2(CC2)NC(=O)[C@H](CO)NC(=O)[C@@H](CO)NC(=O)CCNC1=O; database ids npatlas:NPA015502, pubchem:24762344
- serinocyclin B: C27H44N8O11, 656.3130 Da; SMILES NCCCC[C@H]1NC(=O)[C@H](CO)NC(=O)[C@@H]2C[C@@H](O)CN2C(=O)C2(CC2)NC(=O)[C@H](CO)NC(=O)[C@@H](CO)NC(=O)CCNC1=O; database ids npatlas:NPA016948

Genes, in cluster order
- X797_010654 (EXU96269.1; 9415 aa, - strand): nonribosomal peptide synthetase, serinocyclin synthetase NPS1. predicted role: biosynthetic; domain order AMP-binding - PCP - Cglyc - Condensation_DCL - AMP-binding - PCP - Condensation_DCL - AMP-binding - PCP - Condensation_DCL - AMP-binding - PCP - Epimerization - Condensation_DCL - AMP-binding - PCP - Condensation_DCL - AMP-binding - PP-binding - Epimerization - Condensation_DCL - AMP-binding - PCP - Condensation_DCL

Assembly line
Modules named Unk have no recorded position, so they may be out of order or listed twice.
Module Unk01 on X797_010654 (NRPS type1): adenylation selecting 1-aminocyclopropane-1-carboxylic acid [Structure-based inference; Sequence-based prediction]
Module Unk02 on X797_010654 (NRPS type1): adenylation selecting 4R-hydroxyproline [Structure-based inference; Sequence-based prediction]
Module Unk03 on X797_010654 (NRPS type1): adenylation selecting serine [Structure-based inference; Sequence-based prediction]
Module Unk04 on X797_010654 (NRPS type1): adenylation selecting lysine, 4S-hydroxylysine [Structure-based inference; Sequence-based prediction]
Module Unk05 on X797_010654 (NRPS type1): adenylation selecting beta-alanine [Structure-based inference; Sequence-based prediction]
Module Unk06 on X797_010654 (NRPS type1): adenylation selecting serine [Structure-based inference; Sequence-based prediction]
Module Unk07 on X797_010654 (NRPS type1): adenylation selecting serine [Structure-based inference; Sequence-based prediction]

References: PMID 18044842, PMID 18502925